Reaction: sphing-4-enine + H(+) + tetracosanoate = N-Lignoceroylsphingosine + H2O
Mass and charge balanced.
Compounds:
- sphing-4-enine (MNXM1364420; chebi:26743), C18H37NO2, charge 0, SMILES CCCCCCCCCCCCCC=C[C@@H](O)[C@@H](N)CO
- H(+) (MNXM1; mnx:PROTON), H, charge 1, SMILES [H+]
- tetracosanoate (MNXM3297; chebi:31014), C24H47O2, charge -1, SMILES CCCCCCCCCCCCCCCCCCCCCCCC(=O)[O-]
- N-Lignoceroylsphingosine (MNXM1369608; sabiorkM:29415), C42H83NO3, charge 0, SMILES CCCCCCCCCCCCC/C=C/C(O)C(CO)N=C(O)CCCCCCCCCCCCCCCCCCCCCCC
- H2O (WATER; mnx:WATER), H2O, charge 0, SMILES [H]O[H]

The same reaction in each source database:
- SABIO-RK: H2O + N-Lignoceroylsphingosine = Sphingosine + Lignoceric acid

Names: ceramidase
EC numbers: 3.5.1.23 (ceramidase)
Source identifiers: SABIO-RK 13802
MetaNetX MNXR197299
